flavin-dependent trigonelline monooxygenase, oxygenase component
KEGG ortholog K23464
Symbol: tgnB
EC: 1.14.14.-

## Functional classification
* KEGG Orthology (KO) > Not Included in Pathway or Brite > Unclassified: metabolism > Enzymes with EC numbers

## Cross-references
* COG: COG2141

## References
* Perchat N et al. Elucidation of the trigonelline degradation pathway reveals previously undescribed enzymes and metabolites. Proc Natl Acad Sci U S A 115:E4358-E4367 (2018) PMID:29686076
